Ligand: acesulfame
Type: synthetic organic

Targets:
- TAS2R31 [TAS2R31] (agonist; pEC50 2.6; human; PMID 15537898)
- TAS2R43 [TAS2R43] (agonist; pEC50 2.5; human; PMID 15537898)